SLX1B (SLX1 structure-specific endonuclease subunit homolog B (S. cerevisiae))
Signalling relations curated in SPIKE. Organism: Homo sapiens.

Interacts with: SLX4 [PMID 19596235]